A KEGG ortholog group

## Modules
Xanthomonas spp. pathogenicity signature, T3SS and effectors (M00660)

Name of this ortholog: type III secretion harpin protein Hpa1
KEGG ortholog K18378
Symbol: hpa1
